Reaction: isomaltotriose (MNXM1106015) = DEXTRAN (MNXM733429) + H2O (WATER)
Not balanced or not checked.

The same reaction in each source database:
- ModelSEED: H2O + DEXTRAN = Isomaltosaccharide

Names: 1,6-alpha-D-glucan isomaltotriohydrolase; 3.2.1.95-RXN.c; 6-alpha-D-glucan isomaltotriohydrolase; dextran 1,6-alpha-isomaltotriosidase; exo-isomaltotriohydrolase
EC numbers: 3.2.1.95 (dextran 1,6-alpha-isomaltotriosidase)
Source identifiers: ModelSEED rxn18007
MetaNetX MNXR174390
